Organism: Homo sapiens
Source: GPCRdb, functional category of intercellular communication
Parent category: receptor

Members (5):
FFAR1, FFAR2, FFAR3, FFAR4, GPR42

Category: class a rhodopsin lipid free fatty acid